Compound: Penicillamine
KEGG compound C07418

Properties
- Formula: C5H11NO2S
- Exact mass: 149.0511
- Mol weight: 149.21

Comment
- Same as: D00496

Cross-references
- CAS: 52-67-5
- PubChem: 9622
- ChEBI: 7959
- PDB-CCD: LEI[PDBj]
- J-GLOBAL: J9.116B
